One subsystem of OptFlux repository model iIN800, a genome-scale metabolic model of Saccharomyces cerevisiae S288C: 9 reactions and 7 genes.

1. ATP phosphoribosyltransferase, EC 2.4.2.17
   5-phospho-alpha-D-ribose 1-diphosphate_C5H13O14P3 + ATP_C10H16N5O13P3 => 1-(5-phospho-D-ribosyl)-ATP_C15H25N5O20P4 + diphosphate_H4O7P2  (cytosol)
   Genes: HIS1

2. Phosphoribosyl-ATP pyrophosphohydrolase, EC 3.6.1.31
   1-(5-phospho-D-ribosyl)-ATP_C15H25N5O20P4 => phosphoribosyl-AMP_C15H23N5O14P2 + diphosphate_H4O7P2  (cytosol)
   Genes: HIS4

3. Phosphoribosyl-AMP cyclohydrolase, EC 3.5.4.19
   phosphoribosyl-AMP_C15H23N5O14P2 => 1-(5-phospho-D-ribosyl)-5-[(5-phospho-D-ribosylamino)methylideneamino]imidazole-4-carboxamide_C15H25N5O15P2  (cytosol)
   Genes: HIS4

4. 1-(5-phosphoribosyl)-5-[(5-phosphoribosylamino)methylideneamino] imidazole-4-carboxamide isomerase, EC 5.3.1.16
   1-(5-phospho-D-ribosyl)-5-[(5-phospho-D-ribosylamino)methylideneamino]imidazole-4-carboxamide_C15H25N5O15P2 => 5-[(5-phospho-1-deoxy-D-ribulos-1-ylamino)methylideneamino]-1-(5-phospho-D-ribosyl)imidazole-4-carboxamide_C15H25N5O15P2  (cytosol)
   Genes: HIS6

5. Imidazole glycerol phosphate synthase hisHF, EC 2.4.2.-
   L-glutamine_C5H10N2O3 + 5-[(5-phospho-1-deoxy-D-ribulos-1-ylamino)methylideneamino]-1-(5-phospho-D-ribosyl)imidazole-4-carboxamide_C15H25N5O15P2 => 5-amino-1-(5-phospho-D-ribosyl)imidazole-4-carboxamide_C9H15N4O8P + L-glutamate_C5H9NO4 + D-erythro-1-(imidazol-4-yl)glycerol 3-phosphate_C6H11N2O6P  (cytosol)
   Genes: HIS7

6. Imidazoleglycerol-phosphate dehydratase, EC 4.2.1.19
   D-erythro-1-(imidazol-4-yl)glycerol 3-phosphate_C6H11N2O6P => 3-(imidazol-4-yl)-2-oxopropyl phosphate_C6H9N2O5P  (cytosol)
   Genes: HIS3

7. Histidinol-phosphate aminotransferase, EC 2.6.1.9
   3-(imidazol-4-yl)-2-oxopropyl phosphate_C6H9N2O5P + L-glutamate_C5H9NO4 => L-histidinol phosphate_C6H12N3O4P + 2-oxoglutarate_C5H6O5  (cytosol)
   Genes: HIS5

8. Histidinol-phosphatase, EC 3.1.3.15
   L-histidinol phosphate_C6H12N3O4P => phosphate_H3O4P + L-histidinol_C6H11N3O  (cytosol)
   Genes: HIS2

9. Histidinol dehydrogenase, EC 1.1.1.23
   2 NAD(+)_C21H27N7O14P2 + L-histidinol_C6H11N3O => 2 NADH_C21H29N7O14P2 + L-histidine_C6H9N3O2  (cytosol)
   Genes: HIS4

Subsystem: Histidine metabolism